# PdxR3 regulon

Organism: Streptomyces coelicolor A3(2)
Source: RegPrecise 3
Regulator type: Transcription factor
Size: 4 genes in 2 operons
Method: comparative genomics reconstruction; positions are relative to the first gene's start codon

Regulated operons:
- pdxR3. Site: TGGCCAATTTGGGGAAGGTGGACT at -31 (score 5.6). Genes: pdxR3 (SCO1417): Transcriptional regulator, GntR/MocR family.
- COG2364-COG0584-COG2270. Site: AGTCCACCTTCCCCAAATTGGCCA at -95 (score 5.6). Genes: COG2364 (SCO1418): Predicted membrane protein; COG0584 (SCO1419): Glycerophosphoryl diester phosphodiesterase (EC 3.1.4.46); COG2270 (SCO1420): Permeases of the major facilitator superfamily.

Biological process: Pyridoxine/pyridoxal homeostasis
Regulator family: GntR/MocR
Regulator locus tag: SCO1417
Regulog: PdxR3 - Streptomycetaceae
